BATF2: innate immunity interactions
Curated in InnateDB. Organism: Homo sapiens.

- BATF2 interacts with JUNB (physical association). coimmunoprecipitation, epithelial cell, embryonic kidney cell line, PMID 21988832